Hypoxia and the regulation of myeloid cell metabolic imprinting: consequences for the inflammatory response
Hypoxia and the regulation of myeloid cell metabolic imprinting: consequences for the inflammatory response. Pranvera Sadiku, et al. EMBO Rep. 2019 May;20(5):e47388. PMC6500960, F2

M1 activated macrophages are reported to have elevated HIF‐1α expression associated with an increase in the utilisation of the glycolytic and pentose phosphate pathway (left). Conversely, these cells demonstrate a reduced activity of mitochondrial respiration with the TCA cycle being broken at two points: after citrate and after succinate. Alternatively, activated M2 macrophages (right) show upregulated HIF‐2α expression and are characterised by increased fatty acid oxidation and mitochondrial respiratory chain activity.

Possible Homo sapiens genes, matched automatically to the figure's text: HIF1A
